Regulon: GlnR regulon
Organism: Streptococcus mitis B6
Source: RegPrecise 3
Regulator type: Transcription factor
Regulation mode: repressor
Size: 11 genes in 4 operons
Method: comparative genomics reconstruction; positions are relative to the first gene's start codon
Biological process: Nitrogen assimilation
Effector: Phosphorylated NtrB, signal histidine kinase
Regulator family: MerR
Regulator locus tag: smi_0348
Regulog: GlnR - Streptococcaceae

Regulated operons:
Operon nrgA-nrgB
  Site: ATGTTATATTATCTAACAC at -47 (score 6)
  nrgA (smi_0683): Ammonium transporter
  nrgB (smi_0684): Nitrogen regulatory protein PII
Operon glnR-glnA
  Site: ATGTTACATTTTATAACAT at -77 (score 5.9)
  glnR (smi_0348): Nitrogen metabolism transcriptional regulator GlnR, MerR family
  glnA (smi_0349): Glutamine synthetase type I (EC 6.3.1.2)
Operon glnP-glnQ-zwf
  Site: ATGTTATATTTTCTGACAC at -92 (score 5.8)
  glnP (smi_1203): Glutamine ABC transporter, permease and substrate-binding protein
  glnQ (smi_1204): Glutamine ABC transporter, ATP-binding protein
  zwf (smi_1205): Glucose-6-phosphate 1-dehydrogenase (EC 1.1.1.49)
Operon gluQ-gluH-gluM-gluP
  Site: ATGTTATAAAATCTAACAC at -33 (score 6)
  gluQ (smi_1588): Glutamate ABC transporter, ATP-binding protein
  gluH (smi_1589): Glutamate ABC transporter, substrate-binding protein
  gluM (smi_1590): Glutamate ABC transporter, permease protein 1
  gluP (smi_1591): Glutamate ABC transporter, permease protein 2
